Organism: Methylobacillus flagellatus KT
Source: RegPrecise 3
Regulator type: Transcription factor
Regulation mode: repressor
Size: 5 genes in 2 operons
Method: comparative genomics reconstruction; positions are relative to the first gene's start codon

Regulated operons:
Operon Mfla_1223-Mfla_1224-yfaE
  Site: GAACAATATATAGTGT at -376 (score 5.3)
  Mfla_1223: Ribonucleotide reductase of class Ia (aerobic), alpha subunit (EC 1.17.4.1)
  Mfla_1224: Ribonucleotide reductase of class Ia (aerobic), beta subunit (EC 1.17.4.1)
  yfaE (Mfla_1225): Ferredoxin
Operon nrdJa-nrdJb
  Site: TCACTATATGTTGTGG at -95 (score 5.1)
  nrdJa (Mfla_2541): Ribonucleotide reductase of class II (coenzyme B12-dependent) (EC 1.17.4.1)
  nrdJb (Mfla_2542): Ribonucleotide reductase of class II (coenzyme B12-dependent), alpha subunit (EC 1.17.4.1)

Regulon: NrdR regulon
Biological process: Deoxyribonucleotide biosynthesis
Effector: Deoxyribonucleotides
Regulator family: NrdR
Regulator locus tag: Mfla_1916
Regulog: NrdR - Various betaproteobacteria
